Regulated operon: ywhE
Organism: Bacillus subtilis 168
Source: DBTBS 4.1

Genes
Genes Synonyms Direction Genome position Function COG ID
ywhE pbpG + 3848841..3850784

 

Operon evidence: upstream and downstream genes are transcribed in the opposite direction
Reference:

Promoters

Binding factor Regulation Location Absolute position Binding seq.(cis-element) Experimental evidence
SigF Promoter -42:+4 3849749..3849794 TTCTGCGATGTTTAAAAACGATCTTTTTTTCTCATAATAGTAGAAA Pedersen LB, et al. (2000): RG PE
SigG Promoter -42:+4 3849749..3849794 TTCTGCGATGTTTAAAAACGATCTTTTTTTCTCATAATAGTAGAAA Pedersen LB, et al. (2000): RG PE

Terminator

No Data
